A drug

Properties
- Formula: C31H46O2
- Exact mass: 450.3498
- Mol weight: 450.69

Efficacy
- Antihypoprothrombinemia, Hemostatic, Supplement (this drug)

Diseases
- Coagulation disorders which are due to faulty formation of factors II,VII, IX and X when caused by vitamin K deficiency or interference with vitamin K activity

Class
- Blood modifier agent
- DG02016  Hemostatics
- DG02014  Blood coagulation accelerant
- DG01603  Vitamin K

Name of this drug: Phytonadione (JP18/USP)
KEGG drug D00148
Also called: Phytomenadione (INN); Mephyton (TN); Vitamin K1 (TN)

Classification
- Anatomical Therapeutic Chemical (ATC) classification > B BLOOD AND BLOOD FORMING ORGANS > B02 ANTIHEMORRHAGICS > B02B VITAMIN K AND OTHER HEMOSTATICS > B02BA Vitamin K > B02BA01 Phytomenadione
- Therapeutic category of drugs in Japan > 3  Agents affecting metabolism > 31  Vitamins > 316  Vitamin K preparations > 3160  Vitamin K preparations
- Risk category of Japanese OTC drugs > Second-class OTC drugs > Inorganic and organic chemicals > Phytonadione
- Drug groups > Blood modifier agent > DG02016  Hemostatics > DG02014  Blood coagulation accelerant > DG01603  Vitamin K
- Drugs listed in the Japanese Pharmacopoeia > Chemicals

Comment
- gamma-Gultamyl carboxylase cofactor
- Same as: C02059
- Therapeutic category: 3160
- ATC code: B02BA01
- Product: D00148<JP/US>

Cross-references
- CAS: 84-80-0
- PubChem: 7847216
- LigandBox: D00148
- NIKKAJI: J3.883K
